MNXR106775: malonyl-CoA:anthranilate N-malonyltransferase

Reaction: malonyl-CoA + anthranilate = N-malonylanthranilate + CoA
Mass and charge balanced.
Compounds:
- malonyl-CoA (MNXM1106093; chebi:57384), C24H33N7O19P3S, charge -5, SMILES CC(C)(COP(=O)([O-])OP(=O)([O-])OC[C@H]1O[C@@H](N2C=NC3=C2N=CN=C3N)[C@H](O)[C@@H]1OP(=O)([O-])[O-])[C@@H](O)C(=O)NCCC(=O)NCCSC(=O)CC(=O)[O-]
- anthranilate (MNXM188; chebi:16567), C7H6NO2, charge -1, SMILES NC1=C(C(=O)[O-])C=CC=C1
- N-malonylanthranilate (MNXM4735; chebi:16872), C10H7NO5, charge -2, SMILES O=C([O-])CC(=O)NC1=CC=CC=C1C(=O)[O-]
- CoA (MNXM727276; chebi:57287), C21H32N7O16P3S, charge -4, SMILES CC(C)(COP(=O)([O-])OP(=O)([O-])OC[C@H]1O[C@@H](N2C=NC3=C2N=CN=C3N)[C@H](O)[C@@H]1OP(=O)([O-])[O-])[C@@H](O)C(=O)NCCC(=O)NCCS
EC numbers: 2.3.1.113 (anthranilate N-malonyltransferase)

The same reaction in each source database:
- KEGG R00989 (malonyl-CoA:anthranilate N-malonyltransferase): Malonyl-CoA + Anthranilate <=> CoA + N-Malonylanthranilate
- MetaCyc ANTHRANILATE-N-MALONYLTRANSFERASE-RXN: anthranilate + malonyl-CoA => N-malonylanthranilate + coenzyme A
- Rhea 17557: anthranilate + malonyl-CoA = N-malonylanthranilate + CoA
- ModelSEED rxn00730 (Malonyl-CoA:anthranilate N-malonyltransferase; R00989; anthranilate N-malonyltransferase; malonyl-CoA:anthranilate N-malonyltransferase): Malonyl-CoA + Anthranilate = CoA + N-Malonylanthranilate
